# MalR4 regulon

Organism: Bifidobacterium dentium Bd1
Source: RegPrecise 3
Regulator type: Transcription factor
Regulation mode: repressor
Size: 5 genes in 2 operons
Method: comparative genomics reconstruction; positions are relative to the first gene's start codon

Regulated operons:
Operon malE3-malF3-malG3-aglL
  Sites: ATGAAAAGGGTTTCAG at -118 (score 5.2); ATGAAAAGGGTTTCAA at -55 (score 5.3); ATGAAACCGGTTACAT at -39 (score 5.7)
  malE3 (BDP_2185): Maltose/maltodextrin ABC transporter, substrate-binding pro
  malF3 (BDP_2184): Maltose/maltodextrin ABC transporter, permease protein 1
  malG3 (BDP_2183): Maltose/maltodextrin ABC transporter, permease protein 2
  aglL (BDP_2182): Maltodextrin glucosidase (EC 3.2.1.20)
Operon malR4
  Sites: ATGTAACCGGTTTCAT at -174 (score 5.7); TTGAAACCCTTTTCAT at -158 (score 5.3); CTGAAACCCTTTTCAT at -95 (score 5.2)
  malR4 (BDP_2186): Transcriptional regulator of maltose/maltodextrin utilization, LacI family

Biological process: Maltose utilization; Maltodextrin utilization
Effector: Maltose
Regulator family: LacI
Regulator locus tag: BDP_2186
Regulog: MalR4 - Bifidobacteriaceae
